taar12i (ZFIN:ZDB-GENE-041014-61)
Organism: Danio rerio
Type: Gene Ontology causal activity model

Annotated activities:
- taar12i has trace-amine receptor activity [direct assay: PMID 26519734]